Drug: Telmesteine (INN)
KEGG drug D08565
Also called: Reolase (TN)

## Properties
  Formula: C7H11NO4S
  Exact mass: 205.0409
  Mol weight: 205.23

## Efficacy
  Mucolytic

## Comment
  Cysteine derivative

## Cross-references
  CAS: 122946-43-4
  PubChem: 96025249
  LigandBox: D08565
